Pathway figure: Proteomic and Functional Analysis Reveals an Increased Chk1 Activity in Lung Cells that Contributes to Cisplatin Resistance(A) Identification of genes involved in differential cisplatin response
Paper: Tissue-Specific Chk1 Activation Determines Apoptosis by Regulating the Balance of p53 and p21. Marijn T.M. van Jaarsveld, et al. iScience. 2019 Feb 22;12:27-40. PMC6348202, F2
Automatic matches of the figure's words to Homo sapiens gene names (unchecked): TPO, IL22, CBL, EGF, RHO, PTEN, ATR, ATM

Caption: Proteomic and Functional Analysis Reveals an Increased Chk1 Activity in Lung Cells that Contributes to Cisplatin Resistance(A) Identification of genes involved in differential cisplatin response. Breast and lung cells were treated with a cisplatin dose that caused an equal amount of DNA damage (20 μM and 30 μM, respectively). A protein array (366 unique UniProt IDs covered by both pan-specific and phospho-specific antibodies) was carried out to assess proteomic changes at 6, 12, and 24 h. Gene set enrichment was performed on differentially expressed proteins to identify differentially regulated pathways. After validation of the array results using both antibodies present on the array and antibodies from different manufacturers, inhibitors were used to screen for genes that modified the cisplatin response. For details see and .(B) Overview of BioCarta pathways enriched for differentially expressed genes (DAVID pathway analysis). For details, see .(C) Overview of the most differentially activated pathways after cisplatin treatment. After array antibody validation (), activity of differentially regulated pathways was determined using quantitative western blot (). The colors indicate whether protein activity (e.g., highest phosphorylation levels) is the highest in lung (red) or breast (blue) cells.(D) Inhibition of Chk1 activity differentially affects cisplatin sensitivity. Cells were treated for 1 h with the Chk1 inhibitor PF477736 (1 μM) or an equivalent amount of DMSO, after which cisplatin was added. Viability was determined after 48 h. Error bars represent the SD (n = 7). A two-way ANOVA with Bonferroni post-hoc test was carried out to test if differences were significant (**p < 0.01).
